Complex: ESR1-MAGEA2-TP53 complex
Species: Homo sapiens
Database: CORUM
Description: The MAGEA2 protein localizes to the nucleus and forms complexes with p53 and ESR1 (ERalpha), resulting in repression of the p53 pathway but increased ER-dependent signaling. Tamoxifen enhances the formation of the ESR1-MAGEA2-TP53 complex.
Functions: nucleus; response to estradiol; cellular response to hormone stimulus; positive regulation of intracellular estrogen receptor signaling pathway; positive regulation of DNA-templated transcription; signal transduction by p53 class mediator
Disease: In a series of tamoxifen-treated breast cancer patients, the authors showed a highly significant association between MAGEA expression and reduced overall survival, confirming the clinical significance of the observations.
Drugs: Using luciferase reporter gene experiments in MCF-7 cells, it was shown that estradiol (E2) and tamoxifen increase the activity of the ESR1-MAGEA2-TP53 complex (PMID: 24662835).
Cell line: T47DTR line; MCF-7VA cells; C18/C24 cells
Purification: coimmunoprecipitation
Reference: PMID 24662835

Subunits (3):
- ESR1 (estrogen receptor 1): Estrogen receptor
- MAGEA2 (MAGE family member A2): Melanoma-associated antigen 2
- TP53 (tumor protein p53): Cellular tumor antigen p53
